# KDM4B (lysine demethylase 4B)

Organism: Homo sapiens
Source: PhosphoSitePlus regulatory sites

Modified sites with a known effect (6):
- T305 phosphorylation: IDYGKVAtQCTCRKD | function: protein stabilization; ubiquitination | PMID 28945223
- K337 ubiquitylation: YELWKQGkDLTVLDH | function: protein degradation | PMID 23589305
- S352 phosphorylation: TRPTALTsPELSSWS | function: protein stabilization; ubiquitination | PMID 28945223
- K562 ubiquitylation: AQKGPTWkEPVSPME | function: protein degradation | PMID 23589305
- S566 phosphorylation: PTWKEPVsPMELTGP | function: protein stabilization; ubiquitination | PMID 28945223
- T1065 phosphorylation: AKRPRVGtPLATEDS | function: protein stabilization; ubiquitination | PMID 28945223

Protein type: DEMETHYLASE; Demethylase; EC 1.14.11.-; Oxidoreductase
UniProt: O94953
